Regulon: MSMEG_4140 regulon
Species: Mycobacterium flavescens PYR-GCK
Database: RegPrecise 3
Biological process: Metabolite transport
Regulator family: GntR/MocR
Regulator locus tag: Mflv_1181
Regulog: MSMEG_4140 - Mycobacteriaceae
Regulator type: Transcription factor
Size: 1 genes in 1 operons
Method: comparative genomics reconstruction; positions are relative to the first gene's start codon

Regulated operons:
Operon pcaC
  Site: GAATTGGACCAC-(12)-GAATTGAACCAT at -40 (score 9.7)
  pcaC (Mflv_1182): 4-carboxymuconolactone decarboxylase domain/alkylhydroperoxidase AhpD family core domain protein
